Relations of Homo sapiens CDK6 in HumanCyc, through Pathway Commons
These relations were computed from reaction records, so a cited paper may support only one of the underlying steps.

CDK6 catalyses a step that follows the step catalysed by OGA [PMID 11788610].